AKAP250-PDE4D-PRKACA complex
Homo sapiens, CORUM

PDE4D protein isoforms were specified as PDE4D5 and PDE4D3. The authors identified gravin as the AKAP responsible for the localized regulation of cAMP levels by PKA and PDE4 activity (PMID: 16642035). Since the authors did not specify PKA catalytic subunit, we used PRKACA.

Functions: 3',5'-cyclic-AMP phosphodiesterase activity; cAMP-dependent protein kinase activity; plasma membrane; protein targeting; intracellular protein transport; protein localization; cAMP-mediated signaling; enzyme regulator activity; protein kinase A catalytic subunit binding; regulation of catalytic activity
Drugs: Apremilast is the only approved oral PDE-4 inhibitor for the treatment of psoriasis (PMID: 33763335). The PDE4 inhibitor rolipram, the PKA inhibitor H89 and the anchoring disruptor peptide St-Ht31 each inhibited the recovery of cAMP levels when compared to controls. The selective inhibitor rolipram did not increase basal cAMP levels, it profoundly inhibited the cAMP recovery profile, suggesting that PDE4 catalyzes the metabolism of subplasmalemmal cAMP (PMID: 16642035).
Cell line: HEK293 cells
Purification: coimmunoprecipitation; enzymatic study
Reference: PMID 16642035

Subunits (3):
- AKAP12 (A-kinase anchoring protein 12): A-kinase anchor protein 12
- PDE4D (phosphodiesterase 4D): 3',5'-cyclic-AMP phosphodiesterase 4D
- PRKACA (protein kinase cAMP-activated catalytic subunit alpha): cAMP-dependent protein kinase catalytic subunit alpha
